Curated chemical-gene interactions, Comparative Toxicogenomics Database
Organism: Mus musculus

Interactions in context:
- the compound binds to and results in decreased activity of HRH4 protein (PMID 18782117, 19652466)

Compound: 1-((5-chloro-1H-indol-2-yl)carbonyl)-4-methylpiperazine (MeSH C484309)
